iNJ661: Glycine, Serine, and Threonine Metabolism
Organism: Mycobacterium tuberculosis H37Rv
16 reactions and 16 genes.

reaction | equation | compartment | EC | gene rule | PMID
D-serine deaminase | D-Serine → Ammonium + Pyruvate | cytosol | 4.3.1.18 | sdaA [Rv0069c] | -
Glycerate kinase | ATP + (R)-Glycerate → 3-Phospho-D-glycerate + ADP + H+ | cytosol | 2.7.1.31 | Rv2205c | -
Phosphoglycerate dehydrogenase | 3-Phospho-D-glycerate + NAD+ → 3-Phosphohydroxypyruvate + H+ + NADH | cytosol | 1.1.1.95 | serA2 [Rv0728c] or serA1 [Rv2996c] | -
Phosphoserine transaminase | 3-Phosphohydroxypyruvate + L-Glutamate → 2-Oxoglutarate + O-Phospho-L-serine | cytosol | 2.6.1.52 | serC [Rv0884c] | -
O-Phospho-4-hydroxy-L-threonine:2-oxoglutarate aminotransferase | L-Glutamate + 2-Oxo-3-hydroxy-4-phosphobutanoate ⇌ 2-Oxoglutarate + O-Phospho-4-hydroxy-L-threonine | cytosol | 2.6.1.52 | serC [Rv0884c] | -
Phosphoserine phosphatase (L-serine) | H2O + O-Phospho-L-serine → Phosphate + L-Serine | cytosol | 3.1.3.3 | serB1 [Rv0505c] or serB2 [Rv3042c] | -
Glycine hydroxymethyltransferase, reversible | L-Serine + 5,6,7,8-Tetrahydrofolate → Glycine + H2O + 5,10-Methylenetetrahydrofolate | cytosol | 2.1.2.1 | glyA1 [Rv1093] or glyA2 [Rv0070c] | -
Glycine-cleavage complex | Glycine + H+ + Lipoylprotein → S Aminomethyldihydrolipoylprotein + CO2 | cytosol | 1.4.4.2 | gcvB [Rv1832] | -
Glycine cleavage complex | S Aminomethyldihydrolipoylprotein + 5,6,7,8-Tetrahydrofolate → Dihydrolipolprotein + 5,10-Methylenetetrahydrofolate + Ammonium | cytosol | 2.1.2.10 | gcvT [Rv2211c] | -
GCC2 | S aminomethyldihydrolipoamide + 5,6,7,8-Tetrahydrofolate → Dihydrolipoamide + 5,10-Methylenetetrahydrofolate + Ammonium | cytosol | 2.1.2.10 | gcvT [Rv2211c] | -
Aspartate kinase | L-Aspartate + ATP ⇌ 4-Phospho-L-aspartate + ADP | cytosol | 2.7.2.4 | ask [Rv3709c] | -
Aspartate-semialdehyde dehydrogenase | L-Aspartate 4-semialdehyde + NADP+ + Phosphate ⇌ 4-Phospho-L-aspartate + H+ + NADPH | cytosol | 1.2.1.11 | asd [Rv3708c] | -
Threonine synthase | H2O + O-Phospho-L-homoserine → Phosphate + L-Threonine | cytosol | 4.2.3.1 | thrC [Rv1295] | -
Homoserine kinase | ATP + L-Homoserine → ADP + H+ + O-Phospho-L-homoserine | cytosol | 2.7.1.39 | thrB [Rv1296] | -
Homoserine dehydrogenase (NADPH) | L-Homoserine + NADP+ ⇌ L-Aspartate 4-semialdehyde + H+ + NADPH | cytosol | 1.1.1.3 | thrA [Rv1294] | -
Homoserine dehydrogenase  NADH   irreversible | L-Aspartate 4-semialdehyde + H+ + NADH ⇌ L-Homoserine + NAD+ | cytosol | 1.1.1.3 | thrA [Rv1294] | -

Genes: thrC, serB1, serB2, serC, serA2, serA1, sdaA, Rv2205c, thrB, thrA, glyA1, glyA2, gcvT, gcvB, ask, asd